TRNA-queuosine biosynthesis in Ralstonia nicotianae (strain ATCC BAA-1114 / GMI1000) (Ralstonia solanacearum)

Class: tRNA modification

Member: S-adenosylmethionine:tRNA ribosyltransferase-isomerase, gene queA (RSc2712), UniProt Q8XVW5, EC 2.4.99.17
  7-aminomethyl-7-carbaguanosine(34) in tRNA + S-adenosyl-L-methionine = epoxyqueuosine(34) in tRNA + adenine + L-methionine + 2 H(+) [RHEA:32155]
  Location: Cytoplasm
  Function: Transfers and isomerizes the ribose moiety from AdoMet to the 7-aminomethyl group of 7-deazaguanine (preQ1-tRNA) to give epoxyqueuosine (oQ-tRNA).
  Evidence for the pathway: by sequence model
Member: NADPH-dependent 7-cyano-7-deazaguanine reductase, gene queF (RSc0448), UniProt Q8Y288, EC 1.7.1.13
  7-aminomethyl-7-carbaguanine + 2 NADP(+) = 7-cyano-7-carbaguanine + 2 NADPH + 3 H(+) [RHEA:13409]
  Location: Cytoplasm
  Evidence for the pathway: by sequence model
Member: Queuine tRNA-ribosyltransferase, gene tgt (RSc2713), UniProt Q8XVW4, EC 2.4.2.29
  7-aminomethyl-7-carbaguanine + guanosine(34) in tRNA = 7-aminomethyl-7-carbaguanosine(34) in tRNA + guanine [RHEA:24104]
  Cofactors: Zn(2+)
  Evidence for the pathway: by sequence model
